Csf2ra (MGI:MGI:1339754)
Organism: Mus musculus
Type: Gene Ontology causal activity model

Annotated activities:
- Csf2ra has granulocyte colony-stimulating factor binding [direct assay: PMID 17694571]
- Csf2ra has granulocyte colony-stimulating factor receptor activity [direct assay: PMID 17694571]
- A9P557 acts causally upstream of or within not cellular response to granulocyte macrophage colony-stimulating factor stimulus [direct assay: PMID 17694571]
- A9P558 acts causally upstream of or within not cellular response to granulocyte macrophage colony-stimulating factor stimulus [direct assay: PMID 17694571]
- Csf2ra acts causally upstream of or within cellular response to granulocyte macrophage colony-stimulating factor stimulus [direct assay: PMID 17694571]
Other statements:
- Csf2ra (located in plasma membrane) [direct assay: PMID 17694571]